References for The Vesicle Fusion-based Bionic K+ Porin (VFBP) Family (TC 1.D.280)
============================================================

Shen, X., Q. Lu, T. Peng, Y. Zhang, W. Tan, Y. Yang, J. Tan, and Q. Yuan. (2024). Bionic Potassium Ion Channel in Live Cells Repairs Cardiomyocyte Function. J. Am. Chem. Soc. 146: 19896-19908.